A KEGG ortholog group

[Reactions catalysed]
- ATP + Acetyl-CoA + HCO3- <=> ADP + Orthophosphate + Malonyl-CoA (R00742)
- ATP + Propanoyl-CoA + HCO3- <=> ADP + Orthophosphate + (S)-Methylmalonyl-CoA (R01859)

[Pathways]
- Valine, leucine and isoleucine degradation (map00280)
- Glyoxylate and dicarboxylate metabolism (map00630)
- Propanoate metabolism (map00640)
- Metabolic pathways (map01100)
- Biosynthesis of secondary metabolites (map01110)
- Microbial metabolism in diverse environments (map01120)
- Carbon metabolism (map01200)

[Modules]
- Propanoyl-CoA metabolism, propanoyl-CoA => succinyl-CoA (M00741)

[Functional classification]
- Enzymes > 6. Ligases > 6.4  Forming carbon-carbon bonds > 6.4.1  Ligases that form carbon-carbon bonds (only sub-subclass identified to date) > 6.4.1.2  acetyl-CoA carboxylase
- Enzymes > 6. Ligases > 6.4  Forming carbon-carbon bonds > 6.4.1  Ligases that form carbon-carbon bonds (only sub-subclass identified to date) > 6.4.1.3  propionyl-CoA carboxylase

Name of this ortholog: acetyl-CoA/propionyl-CoA carboxylase, PccX subunit
KEGG ortholog K22568
Symbol: pccX
EC: 6.4.1.2, 6.4.1.3

[Cross-references]
- GO: 0003989 0004658

[References]
- Hou J et al. Propionyl coenzyme A (propionyl-CoA) carboxylase in Haloferax mediterranei: Indispensability for propionyl-CoA assimilation and impacts on global metabolism. Appl Environ Microbiol 81:794-804 (2015) doi:10.1128/AEM.03167-14
